eIF3 consists of the conserved eIF3a, eIF3b, eiF3c and the less conserved eIF3e, eIF3f, eIF3h subunits
Impact of Eukaryotic Translation Initiation Factors on Breast Cancer: Still Much to Investigate. Qin Chen, et al. Cancers (Basel). 2020 Jul;12(7):1984. PMC7409344, Figure 2

eIF3 consists of the conserved eIF3a, eIF3b, eiF3c and the less conserved eIF3e, eIF3f, eIF3h subunits []. eIF3 is required for IRES []. eIF3e induces epithelial-to-mesenchymal transition (EMT), and a down-regulation leads to a decrease of cap-dependent translation []. Estrogen alpha (ERα) controls eIF3f at transcriptional and translational level []. mTORC1 pathway could be activated by estrogen, and enhances the binding of eIF3 to the EIF4F complex []. Decreased eIF3c can suppress the proliferation, and can lead to apoptosis via the mTOR pathway []. An overexpression of eIF3h leads to an increase in protein synthesis [].

Possible Homo sapiens genes, matched automatically to the figure's text: EIF3B, EIF3F, EIF3A, EIF3E, EIF3C, EIF3H, MTOR
